A KEGG ortholog group

Name of this ortholog: Betalipothrixvirus holliday junction branch migration helicase
KEGG ortholog K26893
